EC 1.8.3.1: sulfite oxidase (BRENDA) (part 4 of 5)

Johnson-Winters, K.; Davis, A.C.; Arnold, A.R.; Berry, R.E.; Tollin, G.; Enemark, J.H. Probing the role of a conserved salt bridge in the intramolecular electron transfer kinetics of human sulfite oxidase (2013), J. Biol. Inorg. Chem., 18, 645-653.
Organisms: Homo sapiens
Substrates and products: sulfite + O2 + H2O -> sulfate + H2O2
KM: 0.0032 mM for sulfite (mutant R472K, pH 7.6, 25°C); 0.011 mM for sulfite (wild-type, pH 8.0, 25°C); 0.012 mM for sulfite (mutant D342K, pH 7.6, 25°C); 0.022 mM for sulfite (mutant R472Q, pH 7.6, 25°C); 0.023 mM for sulfite (mutant R472D, pH 7.6, 25°C); 0.023 mM for sulfite (mutant R472D/D342K, pH 7.6, 25°C); 0.042 mM for sulfite (mutant R472M, pH 7.6, 25°C); 0.051 mM for sulfite (mutant R472D, pH 6.5, 25°C)
kcat: 5.7 s-1 for sulfite (mutant R472D, pH 6.5, 25°C); 14.1 s-1 for sulfite (mutant R472D, pH 7.6, 25°C); 18.5 s-1 for sulfite (mutant R472K, pH 7.6, 25°C); 23 s-1 for sulfite (mutant D342K, pH 7.6, 25°C); 26.6 s-1 for sulfite (mutant R472Q, pH 7.6, 25°C); 26.9 s-1 for sulfite (wild-type, pH 8.0, 25°C); 27 s-1 for sulfite (mutant R472M, pH 7.6, 25°C); 47 s-1 for sulfite (mutant R472D/D342K, pH 7.6, 25°C)
kcat/KM: 11 mM-1 s-1 for sulfite (mutant R472D, pH 6.5, 25°C); 610 mM-1 s-1 for sulfite (mutant R472D, pH 7.6, 25°C); 640 mM-1 s-1 for sulfite (mutant R472M, pH 7.6, 25°C); 1200 mM-1 s-1 for sulfite (mutant R472Q, pH 7.6, 25°C); 1900 mM-1 s-1 for sulfite (mutant D342K, pH 7.6, 25°C); 2000 mM-1 s-1 for sulfite (mutant R472D/D342K, pH 7.6, 25°C); 2400 mM-1 s-1 for sulfite (wild-type, pH 8.0, 25°C); 5800 mM-1 s-1 for sulfite (mutant R472K, pH 7.6, 25°C)
Variants: D342K (significant decrease in the intramolecular electron transfer rate constant, kcat value is higher than the corresponding intramolecular electron transfer rate constant values, and the redox potentials of both metal centers are affected); R472D (significant decrease in the intramolecular electron transfer rate constant, and the redox potentials of both metal centers are affected); R472D/D342K (mutation reverses the charges of the salt bridge components, large decrease in intramolecular electron transfer rate constant); R472K (40% increase in catalytic efficiency); R472M (significant decrease in the intramolecular electron transfer rate constant, kcat value is higher than the corresponding intramolecular electron transfer rate constant values, and the redox potentials of both metal centers are affected); R472Q (significant decrease in the intramolecular electron transfer rate constant, kcat value is higher than the corresponding intramolecular electron transfer rate constant values, and the redox potentials of both metal centers are affected)

Randewig, D.; Hamisch, D.; Herschbach, C.; Eiblmeier, M.; Gehl, C.; Jurgeleit, J.; Skerra, J.; Mendel, R.; Rennenberg, H.; Hänsch, R. Sulfite oxidase controls sulfur metabolism under SO2 exposure in Arabidopsis thaliana (2012), Plant Cell Environ., 35, 100-115.
Organisms: Arabidopsis thaliana
Function: physiological function (enzyme-deficient mutants are consistently negatively affected upon SO2 exposure at 600 nl/l for 60 h and show phenotypical symptoms of injury with small necrotic spots on the leaves. The mean g(H2O) is reduced by about 60% over the fumigation period, accompanied by a reduction of net CO2 assimilation and SO2 uptake of about 50 and 35%, respectively. Sulfur metabolism is completely distorted. Whereas sulfate pool is kept constant, thiol-levels strongly increase)

Brychkova, G.; Grishkevich, V.; Fluhr, R.; Sagi, M. An essential role for tomato sulfite oxidase and enzymes of the sulfite network in maintaining leaf sulfite homeostasis (2013), Plant Physiol., 161, 148-164.
Organisms: Solanum lycopersicum
Protein: SO (A5H1Q7)
Activators (+): during extended dark, sulfite oxidase activity is enhanced in tomato wild-type leaves, while the other sulfite network components are down-regulated. Exogenous sulfite application induces up-regulation of the sulfite scavenger activities in dark-stressed or unstressed wild-type plants, while expression of the sulfite producer, adenosine 5'-phosphosulfate reductase, is down-regulated
Function: physiological function (during extended dark, sulfite oxidase activity is enhanced in tomato wild-type leaves, while the other sulfite network components are down-regulated. RNA interference treated plants accumulate sulfite, resulting in leaf damage and mortality. Exogenous sulfite application induces up-regulation of the sulfite scavenger activities in dark-stressed or unstressed wild-type plants, while expression of the sulfite producer, adenosine 5'-phosphosulfate reductase, is down-regulated. Unstressed or dark-stressed wild-type plants are resistant to sulfite applications, but enzyme RNA interference plants show sensitivity and overaccumulation of sulfite. Under extended dark stress, SO activity is necessary to cope with rising endogenous sulfite levels. Under nonstressed conditions, the sulfite network can control sulfite levels in the absence of enzyme activity)

Xia, Z.; Sun, K.; Wang, M.; Wu, K.; Zhang, H.; Wu, J. Overexpression of a maize sulfite oxidase gene in tobacco enhances tolerance to sulfite stress via sulfite oxidation and CAT-mediated H2O2 scavenging (2012), PLoS ONE, 7, e37383.
Organisms: Zea mays
Protein: SO (C5HG86)
Substrates and products: sulfite + ferricyanide + H2O -> sulfate + ferrocyanide
KM: 0.0214 mM for sulfite (pH not specified in the publication, temperature not specified in the publication)
Subunits: x * 45000, SDS-PAGE
Molecular weight: 45000 Da (x * 45000, SDS-PAGE)
Cloning: expression in Escherichia coli
Application: agriculture (over-expression in tobacco plants enhances their tolerance to sulfite stress. The plants show much less damage, less sulfite accumulation, but greater amounts of sulfate. H2O2 accumulation levels by histochemical detection and quantitative determination in the overexpressing plants are much less than those in the wild-type upon sulfite stress. Reductions of catalase levels detected in the overexpressing lines are considerably less than in the wild-type plants)

Ragg, R.; Natalio, F.; Tahir, M.N.; Janssen, H.; Kashyap, A.; Strand, D.; Strand, S.; Tremel, W. Molybdenum trioxide nanoparticles with intrinsic sulfite oxidase activity (2014), ACS nano, 8, 5182-5189 .
Organisms: Homo sapiens
Natural substrates and products: sulfite + O2 + H2O -> sulfate + H2O2 (the enzyme catalyzes the oxidation of sulfite to sulfate using ferricytochrome c as the physiological electron acceptor)
Cofactors: cytochrome c; molybdenum cofactor
Metals and ions: Molybdenum (in the molybdenum cofactor)
Inhibitors (-): tungstate (treatment with sodium tungstate, leading to a catalytically inactive analogue by replacing molybdenum with tungsten in molybdenum cofactor because of its higher affinity constant. Determination of tolerance and impact of different concentrations of tungstate on the viability of HepG2 cells using a luciferase-based cytotoxicity assay, sodium tungstate is nontoxic up to 1000 ppm)
KM: Michaelis-Menten model
Function: malfunction (defects in the enzyme cause a severe infant disease leading to early death with no efficient or costeffective therapy in sight); physiological function (sulfite oxidase is a mitochondria-located molybdenum-containing enzyme catalyzing the oxidation of sulfite to sulfate in the amino acid and lipid metabolism. It plays a major role in detoxification processes. It catalyzes the oxidation of sulfite to sulfate using ferricytochrome c as the physiological electron acceptor. This reaction is biologically essential as the final step in the catabolism of sulfur-containing amino acids cysteine and methionine. SuOx functions in detoxifying exogenously supplied sulfite and sulfur dioxide (e.g., pollution, preservatives))
Localisation: mitochondrial intermembrane space
Source tissue: Hep-G2 cell; kidney; liver
Variants: construction of surface functionalized MoO3 nanoparticles that exhibit an intrinsic biomimetic SuOx activity that allows intracellular oxidation of sulfite to sulfate. Functionalized with a customized bifunctional ligand containing dopamine as anchor group and triphenylphosphonium ion as targeting agent, they selectively target the mitochondria while being highly dispersible in aqueous solutions. Chemically induced sulfite oxidase knockdown cells treated with MoO3 nanoparticles recover their sulfite oxidase activity in vitro, which makes MoO3 nanoparticles a potential therapeutic for sulfite oxidase deficiency and opens new avenues for cost-effective therapies for gene-induced deficiencies. Molybdenum trioxide (MoO3) is a well-known model compound for selective oxidation catalysis. Given their small size and surface-targeting moiety triphenylphosphonium ion (TPP), functionalized MoO3-TPP nanoparticles can cross the cellular membrane and accumulate specifically at the mitochondria, allowing recovery of the SuOx activity of tungstate knockdown human HepG2 hepatoblastoma cells. Steady-state kinetics of MoO3-TPP nanoparticles, a 4fold activity difference between nanoscale and bulkMoO3 indicates the importance of a higher surface area for attaining higher catalytic efficiencies
Temperature optimum: 25 °C (assay at)
Application: medicine (molybdenum trioxide (MoO3) nanoparticles display an intrinsic biomimetic sulfite oxidase activity under physiological conditions, and, functionalized with a customized bifunctional ligand containing dopamine as anchor group and triphenylphosphonium ion as targeting agent, they selectively target the mitochondria while being highly dispersible in aqueous solutions. Chemically induced sulfite oxidase knockdown cells treated with MoO3 nanoparticles recover their sulfite oxidase activity in vitro, which makes MoO3 nanoparticles a potential therapeutic for sulfite oxidase deficiency and opens new avenues for cost-effective therapies for gene-induced deficiencies. Molybdenum trioxide (MoO3) is a well-known model compound for selective oxidation catalysis); molecular biology (molybdenum trioxide (MoO3) nanoparticles display an intrinsic biomimetic sulfite oxidase activity under physiological conditions, and, functionalized with a customized bifunctional ligand containing dopamine as anchor group and triphenylphosphonium ion as targeting agent, they selectively target the mitochondria while being highly dispersible in aqueous solutions. Chemically induced sulfite oxidase knockdown cells treated with MoO3 nanoparticles recover their sulfite oxidase activity in vitro, which makes MoO3 nanoparticles a potential therapeutic for sulfite oxidase deficiency and opens new avenues for cost-effective therapies for gene-induced deficiencies. Molybdenum trioxide (MoO3) is a well-known model compound for selective oxidation catalysis)
Names used: SUOX

Wang, J.; Krizowski, S.; Fischer-Schrader, K.; Niks, D.; Tejero, J.; Sparacino-Watkins, C.; Wang, L.; Ragireddy, V.; Frizzell, S.; Kelley, E.E.; Zhang, Y.; Basu, P.; Hille, R.; Schwarz, G.; Gladwin, M.T. Sulfite oxidase catalyzes single-electron transfer at molybdenum domain to reduce nitrite to nitric oxide (2015), Antioxid. Redox Signal., 23, 283-294 .
Organisms: Homo sapiens
Protein: SUOX (P51687)
Natural substrates and products: sulfite + O2 + H2O -> sulfate + H2O2; sulfite + O2 + H2O -> sulfate + H2O2 (sulfite is the physiological substrate)
Substrates and products: reduced sulfite oxidase catalyzes single-electron transfer at molybdenum domain to reduce nitrite to nitric oxide. At physiological concentrations of nitrite, sulfite oxidase functions as nitrite reductase in the presence of a one-electron donor, exhibiting redox coupling of substrate oxidation and nitrite reduction to form NO. With sulfite, the physiological substrate, sulfite oxidase only facilitates one turnover of nitrite reduction. Nitrite reduction occurs at the molybdenum center via coupled oxidation of Mo(IV) to Mo(V). Reaction rates of nitrite to NO decreased in the presence of a functional heme domain, mediated by steric and redox effects of this domain. Nitrite binds to and is reduced at the molybdenum site of mammalian sulfite oxidase, which may be allosterically regulated by heme and molybdenum domain interactions, and contributes to the mammalian nitrate-nitrite-NO signaling pathway in human fibroblasts. Using phenosafranine or sulfite as reducing substrate, the Mo-domain shows much faster nitrite reduction to NO than holo-sulfite oxidase, catalytic Mo(IV) to Mo(V) nitrite reduction cycle, overview; the sulfite oxidase catalyzes single-electron transfer at molybdenum domain to reduce nitrite to nitric oxide. The SO Moco binding domain has the ability to oxidize sulfite in the presence of artificial electron acceptors like ferricyanide. The two-electron oxidation of sulfite to sulfate occurs at the molybdenum site, which is reduced from Mo(VI) to Mo(IV), followed by intramolecular electron transfer to the cytb5 site, with cytochrome c serving as the terminal electron acceptor. The movement of domains between the Moco domain and the cytb5 domain facilitated by the flexible linker is essential for efficient electron transfer between the heme and the Moco; sulfite + ferricyanide + H+ -> sulfate + reduced ferricyanide; sulfite + O2 + H2O -> sulfate + H2O2 (during the sulfite-sulfite oxidase-cytochrome c catalytic cycle, movement between the molybdenum and heme domain is required to enable efficient single-electron transfer from molybdenum via the heme b5 cofactor to cytochrome c)
Cofactors: cytochrome b5; cytochrome c; molybdenum cofactor; during the sulfite-sulfite oxidase-cytochrome c catalytic cycle, movement between the molybdenum and heme domain is required to enable efficient single-electron transfer from molybdenum via the heme b5 cofactor to cytochrome c. Using phenosafranine or sulfite as reducing substrate, the Mo-domain shows much faster nitrite reduction to NO than holo-sulfite oxidase
Metals and ions: Fe3+; Molybdenum; Molybdenum (active site bound to the dithiolene sulfurs of one molybdopterin (MPT) molecule, carrying two oxygen ligands, and is further coordinated by the thiol sulfur of a conserved cysteine residue); the SO Moco binding domain has the ability to oxidize sulfite in the presence of artificial electron acceptors like ferricyanide. The two-electron oxidation of sulfite to sulfate occurs at the molybdenum site, which is reduced from Mo(VI) to Mo(IV), followed by intramolecular electron transfer to the cytb5 site, with cytochrome c serving as the terminal electron acceptor
Activators (+): cytochrome c
KM: steady-state kinetics; kinetics of sulfite oxidase-dependent nitrite reduction, the catalyzes single-electron transfer is similar to Michaelis-Menten kinetics; 0.004 mM for sulfite (with ferricanide, pH 7.1, 25°C, recombinant wild-type enzyme); 0.0042 mM for sulfite (with ferricanide, pH 7.1, 25°C, recombinant wild-type enzyme); 0.0048 mM for sulfite (with ferricanide, pH 7.1, 25°C, recombinant mutant C242S/C253S/C260S/C451S); 0.0062 mM for sulfite (with ferricanide, pH 7.1, 25°C, recombinant mutant C242S/C253S/C260S/C451S); 0.0079 mM for sulfite (with ferricanide, pH 7.1, 25°C, recombinant selenomethionine-labeled mutant C242S/C253S/C260S/C451S); 0.0082 mM for sulfite (with ferricanide, pH 7.1, 25°C, recombinant selenomethionine-labeled mutant C242S/C253S/C260S/C451S); 0.0096 mM for sulfite (with ferricanide, pH 6.0, 25°C, recombinant mutant C242S/C253S/C260S/C451S); 0.0107 mM for sulfite (with ferricanide, pH 8.4, 25°C, recombinant mutant C242S/C253S/C260S/C451S); 0.0121 mM for sulfite (with ferricanide, pH 6.0, 25°C, recombinant wild-type enzyme); 0.0146 mM for sulfite (with ferricanide, pH 8.4, 25°C, recombinant selenomethionine-labeled mutant C242S/C253S/C260S/C451S); 0.0166 mM for sulfite (with ferricanide, pH 8.4, 25°C, recombinant wild-type enzyme); 0.0174 mM for sulfite (with ferricanide, pH 8.9, 25°C, recombinant selenomethionine-labeled mutant C242S/C253S/C260S/C451S); 0.019 mM for sulfite (with ferricanide, pH 6.0, 25°C, recombinant selenomethionine-labeled mutant C242S/C253S/C260S/C451S); 0.0196 mM for sulfite (with ferricanide, pH 8.9, 25°C, recombinant wild-type enzyme); 0.0288 mM for sulfite (with ferricanide, pH 8.9, 25°C, recombinant mutant C242S/C253S/C260S/C451S)
kcat: 9.4 s-1 for sulfite (with ferricanide, pH 6.0, 25°C, recombinant mutant C242S/C253S/C260S/C451S); 13.9 s-1 for sulfite (with ferricanide, pH 6.0, 25°C, recombinant wild-type enzyme); 16.2 s-1 for sulfite (with ferricanide, pH 7.1, 25°C, recombinant wild-type enzyme); 19.8 s-1 for sulfite (with ferricanide, pH 7.1, 25°C, recombinant mutant C242S/C253S/C260S/C451S); 20.8 s-1 for sulfite (with ferricanide, pH 7.1, 25°C, recombinant wild-type enzyme); 25.8 s-1 for sulfite (with ferricanide, pH 8.4, 25°C, recombinant mutant C242S/C253S/C260S/C451S); 26.1 s-1 for sulfite (with ferricanide, pH 6.0, 25°C, recombinant selenomethionine-labeled mutant C242S/C253S/C260S/C451S); 27.3 s-1 for sulfite (with ferricanide, pH 8.9, 25°C, recombinant wild-type enzyme); 31.8 s-1 for sulfite (with ferricanide, pH 8.9, 25°C, recombinant selenomethionine-labeled mutant C242S/C253S/C260S/C451S); 32.4 s-1 for sulfite (with ferricanide, pH 8.4, 25°C, recombinant wild-type enzyme); 36.2 s-1 for sulfite (with ferricanide, pH 8.9, 25°C, recombinant mutant C242S/C253S/C260S/C451S); 37.7 s-1 for sulfite (with ferricanide, pH 7.1, 25°C, recombinant selenomethionine-labeled mutant C242S/C253S/C260S/C451S); 41.2 s-1 for sulfite (with ferricanide, pH 8.4, 25°C, recombinant selenomethionine-labeled mutant C242S/C253S/C260S/C451S); 46.6 s-1 for sulfite (with ferricanide, pH 7.1, 25°C, recombinant selenomethionine-labeled mutant C242S/C253S/C260S/C451S)
kcat/KM: 979 mM-1 s-1 for sulfite (with ferricanide, pH 6.0, 25°C, recombinant mutant C242S/C253S/C260S/C451S); 1139 mM-1 s-1 for sulfite (with ferricanide, pH 6.0, 25°C, recombinant wild-type enzyme); 1257 mM-1 s-1 for sulfite (with ferricanide, pH 8.9, 25°C, recombinant mutant C242S/C253S/C260S/C451S); 1374 mM-1 s-1 for sulfite (with ferricanide, pH 6.0, 25°C, recombinant selenomethionine-labeled mutant C242S/C253S/C260S/C451S); 1615 mM-1 s-1 for sulfite (with ferricanide, pH 8.9, 25°C, recombinant wild-type enzyme); 1828 mM-1 s-1 for sulfite (with ferricanide, pH 8.9, 25°C, recombinant selenomethionine-labeled mutant C242S/C253S/C260S/C451S); 1952 mM-1 s-1 for sulfite (with ferricanide, pH 8.4, 25°C, recombinant wild-type enzyme); 2411 mM-1 s-1 for sulfite (with ferricanide, pH 8.4, 25°C, recombinant mutant C242S/C253S/C260S/C451S); 2822 mM-1 s-1 for sulfite (with ferricanide, pH 8.4, 25°C, recombinant selenomethionine-labeled mutant C242S/C253S/C260S/C451S); 3194 mM-1 s-1 for sulfite (with ferricanide, pH 7.1, 25°C, recombinant mutant C242S/C253S/C260S/C451S); 4050 mM-1 s-1 for sulfite (with ferricanide, pH 7.1, 25°C, recombinant wild-type enzyme); 4125 mM-1 s-1 for sulfite (with ferricanide, pH 7.1, 25°C, recombinant mutant C242S/C253S/C260S/C451S); 4598 mM-1 s-1 for sulfite (with ferricanide, pH 7.1, 25°C, recombinant selenomethionine-labeled mutant C242S/C253S/C260S/C451S); 4952 mM-1 s-1 for sulfite (with ferricanide, pH 7.1, 25°C, recombinant wild-type enzyme); 5899 mM-1 s-1 for sulfite (with ferricanide, pH 7.1, 25°C, recombinant selenomethionine-labeled mutant C242S/C253S/C260S/C451S)
Function: the catalytic site of SO consists of a molybdenum ion bound to the dithiolene sulfurs of one molybdopterin (MPT) molecule, carrying two oxygen ligands, and is further coordinated by the thiol sulfur of a conserved cysteine residue; physiological function (sulfite oxidase (SO) is an essential molybdoenzyme for humans, catalyzing the final step in the degradation of sulfur-containing amino acids and lipids, which is the oxidation of sulfite to sulfate); physiological function (sulfite oxidase significantly contributes to hypoxic nitrite signaling as demonstrated by activation of the canonical NO-sGCcGMP pathway)
Localisation: mitochondrion
Source tissue: fibroblast
Variants: C242S/C253S/C260S/C451S (site-directed mutagenesis, mutation of the four active site Cys residues); the specific replacement of the active site Cys207 with selenocysteine during protein expression in Escherichia coli. The sulfite oxidizing activity (kcat/KM) of SeSOMD4Ser is increased at least 1.5fold, and the pH optimum is shifted to a more acidic value compared to those of SOMD4Ser and SOMD4Cys(wt)
pH optimum: 6 (assay at); 7.4 (assay at)
Temperature optimum: 25 °C (assay at); 25-37 °C (assay at)
Cloning: recombinant expression of wild-type and mutant enzymes in Escherichia coli strain Escherichia coli TP1000 cells, specific replacement of the active site Cys207 with selenocysteine during protein expression in Escherichia coli
Names used: SUOX

Velayutham, M.; Hemann, C.F.; Cardounel, A.J.; Zweier, J.L. Sulfite oxidase activity of cytochrome c role of hydrogen peroxide (2016), Biochem. Biophys. Rep., 5, 96-104 .
Organisms: Homo sapiens
Protein: SUOX (P51687)
Natural substrates and products: sulfite + O2 + H2O -> sulfate + H2O2 (under normal physiological conditions, SO catalyzes the oxidation of sulfite to sulfate with cytochrome c (cyt c) as oxidizing substrate)
Substrates and products: mechanism of oxidation of sulfite and radical generation by ferric cytochrome c (Fe3+ cyt c) in the absence and presence of H2O2, oxidation of sulfite by the Fe3+ cyt c increased with sulfite concentration, overview; sulfite + O2 + H2O -> sulfate + H2O2 (usage of Fe3+ oxidized cytochrome c from horse heart)
Cofactors: cytochrome c (ferric cytochrome c, Fe3+ cyt c, cytochrome c is known to participate in mitochondrial respiration and has antioxidant and peroxidase activities. Fe3+ cyt c might have a role in the deleterious effects of sulfite in biological systems due to increased production of sulfite radical. Mammalian cytochrome c (cyt c) is a small, globular protein that exists in high concentrations in the inner membrane of mitochondria); molybdenum cofactor
Metals and ions: Fe3+ (ferric cytochrome c, Fe3+ cyt c); Molybdenum
Function: malfunction (in humans, sulfite oxidase deficiency is one of the most accepted causes of sulfite hypersensitivity and toxicity. A congenital deficiency of sulfite oxidase can cause an excessive accumulation of sulfite and lead to early death in infancy (usually between 2 and 6 years of age), or in neonatal cases, neurological abnormalities, mental retardation, intractable seizures, and ocular lens dislocation. Molybdenum cofactor deficiency, which compromises sulfite oxidase activity, results in profound mental retardation, brain damage, microcephaly, and spasticity. It has also been suggested that hypoxic-ischemic encephalopathy is due to molybdenum cofactor deficiency); physiological function (sulfite is detoxified in the liver and lung to sulfate by sulfite oxidase (SO), a molybdenum dependent mitochondrial enzyme. The enzyme ensures that intracellular levels of the sulfite ion remain at acceptably low levels. Sulfite oxidation is the final step in the metabolism of sulfur derived from sulfur containing amino acids. SO catalyzes the oxidation of endogenous or exogenous sulfite to sulfate, which is excreted in to the urine)
Localisation: mitochondrial intermembrane space
Source tissue: liver; lung

Kalimuthu, P.; Belaidi, A.; Schwarz, G.; Bernhardt, P. Low potential catalytic voltammetry of human sulfite oxidase (2016), Electrochim. Acta, 199, 280-289 .
Organisms: Homo sapiens
Protein: SUOX (P51687)
Reaction and mechanism: sulfite + O2 + H2O = sulfate + H2O2 electrocatalytic mechanism of HSO, overview
Natural substrates and products: sulfite + O2 + H2O -> sulfate + H2O2
Substrates and products: sulfite + O2 + H2O -> sulfate + H2O2
Cofactors: cytochrome c natural electron acceptor cytochrome c; heme the heme accepts electrons from the Mo ion following sulfite oxidation, a flexible connects the Mo and heme domains; molybdenum cofactor the heme accepts electrons from the Mo ion following sulfite oxidation, a flexible connects the Mo and heme domains; vertebrate sulfite oxidases can use either cytochrome c or dioxygen as an electron acceptor
Metals and ions: Iron; Molybdenum in the catalytic reaction, SO is active in its fully oxidized state (MoVI) in which molybdenum is coordinated by a cysteine thiolate, the dithiolene group of molybdopterin, and two terminal oxygen atoms
Variants: mediated electrocatalytic voltammetry of human sulfite oxidase (HSO) is demonstrated with synthetic one electron transfer iron complexes bis(1,4,7-triazacyclononane)iron(III) ([Fe(tacn)2]3+) and 1,2-bis(1,4,7-triaza-1-cyclononyl)ethane iron(III) ([Fe(dtne)]3+) at a glassy carbon working electrode, enzyme-dependent kinetics, overview. The HSO coupled electrode is successfully used for the determination of sulfite concentration in white wine and beer samples, and the results validate with a standard spectrophotometric method
Cloning: recombinant enzyme expression in Escherichia coli strain TP1000
Application: analysis an enzyme-coupled electrode is successfully used for the determination of sulfite concentration in white wine and beer samples, enzyme electrode preparation and method evaluation
Names used: HSO
pH Optimum: 8.5
pH Range: 6 11 pH dependence of the maximum catalytic oxidation current at the GC/HSO electrode with 4 mM sulfite and in the presence of 10 mM [Fe(tacn)]23+ in 100 mM mixed buffer solution, overview

Klein, E.L.; Belaidi, A.A.; Raitsimring, A.M.; Davis, A.C.; Kraemer, T.; Astashkin, A.V.; Neese, F.; Schwarz, G.; Enemark, J.H. Pulsed electron paramagnetic resonance spectroscopy of (33)S-labeled molybdenum cofactor in catalytically active bioengineered sulfite oxidase (2014), Inorg. Chem., 53, 961-971 .
Organisms: Escherichia coli
Cofactors: molybdenum cofactor (Moco, a molybdopterin, in vitro synthesis and activation of sulfite oxidase molybdenum domain, using recombinant MPTsynthase subunit MoaE and Gephyrin C4 splice variant, overview. The molybdenum cofactor is active site bound, structure analysis. During catalysis, molybdenum enzymes pass through the paramagnetic Mo(V) state, metal-dithiolene interactionsare highly covalent); molybdenum-containing enzymes contain either one or two pyranopterin dithiolate (molybdopterin, MPT) cofactors that coordinate to the metal through the two sulfur atoms of the ene-dithiolate (dithiolene)1 functionality, structure-activity analysis, detailed overview

van Severen, M.C.; Andrejic, M.; Li, J.; Starke, K.; Mata, R.A.; Nordlander, E.; Ryde, U. A quantum-mechanical study of the reaction mechanism of sulfite oxidase (2014), J. Biol. Inorg. Chem., 19, 1165-1179 .
Organisms: Homo sapiens
Protein: SUOX (P51687)
Reaction and mechanism: sulfite + O2 + H2O = sulfate + H2O2 (quantum-mechanical study/quantum-mechanical cluster calculations of the reaction mechanism of sulfite oxidase using protonated and deprotonated substrates. The lowest barriers are obtained for a mechanism where the substrate attacks a Mo-bound oxo ligand, directly forming a Mo-bound sulfate complex, which then dissociates into the products. The activation energy is dominated by the Coulomb repulsion between the Mo complex and the substrate. The general catalytic cycle for sulfite oxidase includes the molybdenum ion refering to the molybdenum cofactor, and the iron ion refering to the heme, at the start of the catalytic cycle, Mo is in the oxidized +VI state and the heme group is in the Fe(III) state. Then SO3- binds and is oxidized to SO42-, while the Mo ion is reduced to the +IV state. To complete the catalytic cycle, the reduced Mo ion binds water and is reoxidized to the +VI state in two coupled one-electron/proton-transfer steps, proceeding via a transient Mo(V)-OH-state to form the active Mo(VI)=O form of the cofactor. The electrons are transferred via reduction of the heme, which subsequently is reoxidized by cytochrome c. Molecular mechanism of the oxo-atom transfer, modeling, detailed overview)
Natural substrates and products: sulfite + O2 + H2O -> sulfate + H2O2
Cofactors: cytochrome c; heme; molybdenum cofactor (the molybdenum cofactor (Moco) is bound in the active site of sulfite oxidase)
Metals and ions: Fe3+; Mo6+
Function: physiological function (sulfite oxidase detoxifies sulfite by oxidizing it to sulfate, which detoxifies sulfite by oxidizing it to sulfate. This reaction is the terminal step in the biological sulfur cycle in many organisms, including humans)

Davis, A.C.; Johnson-Winters, K.; Arnold, A.R.; Tollin, G.; Enemark, J.H. Kinetic results for mutations of conserved residues H304 and R309 of human sulfite oxidase point to mechanistic complexities (2014), Metallomics, 6, 1664-1670 .
Organisms: Homo sapiens
Protein: SUOX (P51687)
Reaction and mechanism: sulfite + O2 + H2O = sulfate + H2O2 (catalytic cycle and electron transfer steps, and proposed oxidation state changes occurring at the Mo and Fe centers of one subunit of human sulfite oxidase during the catalytic oxidation of sulfite and the concomitant reduction of (cyt c)ox, overview)
Natural substrates and products: sulfite + O2 + H2O -> sulfate + H2O2
Substrates and products: regeneration of the enzyme includes two, one-electron intramolecular electron transfers (IET) from the molybdenum (Mo) to the heme Fe and two, one-electron intermolecular electron transfers from the Fe to external ferricytochrome c
Cofactors: cytochrome c; heme; molybdenum cofactor (three conserved residues (H304, R309, K322) are hydrogen bonded to the phosphate group of the molybdenum cofactor)
Metals and ions: Fe3+; Mo6+
KM: Michaelis-Menten steady-state kinetics of wild-type and mutant enzymes. All of the mutants show decreased rates of intramolecular electron transfer (IET) but increased steady-state rates of catalysis
Function: malfunction (R309H and K322R mutations are responsible for isolated sulfite oxidase deficiency)
Variants: H304A R309H (site-directed mutagenesis, a mutation that removes the charge, hydrogen bonding, and is of smaller size, shows a decrease in Ksulfite m , thus binding sulfite more efficiently than the wild-type, kcat is increased compared to wild-type); H304R/R309H (site-directed mutagenesis, the mutant shows altered kinetics and reaction rates compared to the wild-type enzyme); K322R (site-directed mutagenesis, the mutant shows altered kinetics and reaction rates compared to the wild-type enzyme); all of the mutants show decreased rates of intramolecular electron transfer (IET) but increased steady-state rates of catalysis, IET is not the rate determining step for any of the mutations. Redox potentials of wild-tyype and mutant enzymes, overview; R160Q (site-directed mutagenesis, inactive mutant); R309E (site-directed mutagenesis, the mutant shows altered kinetics and reaction rates compared to the wild-type enzyme, mutant R309E, which shows the greatest increase in activity, also shows the greatest increase in Km); R309H (site-directed mutagenesis, the mutant shows altered kinetics and reaction rates compared to the wild-type enzyme, purified R309H mutant enzyme has substantially increased catalytic activity and a slightly less efficient Km sulfite compared to the wild-type enzyme)
pH optimum: 6.8-7.6 (assay at)
Temperature optimum: 25 °C (assay at)
Cloning: recombinant expression of wild-type and mutant enzymes
Purification: recombinant wild-type and mutant enzymes

Filiz, E.; Vatansever, R.; Ozyigit, I.I. Insights into a key sulfite scavenger enzyme sulfite oxidase (SOX) gene in plants (2017), Physiol. Mol. Biol. Plants, 23, 385-395 .
Organisms: Arabidopsis thaliana, Brachypodium distachyon, Populus trichocarpa, Solanum lycopersicum
Protein: SOX (Q9S850) (ecotypes An-1, Cvi, Col-0, C24, Eri, Kas-1, Kond, Kyo-2, Ler and Sha) [Arabidopsis thaliana]; LOC100842572 (I1I8W3) [Brachypodium distachyon]; POPTR_001G330900 (B9GJT3) [Populus trichocarpa]; SO (A5H1Q7) [Solanum lycopersicum]
Natural substrates and products: sulfite + O2 + H2O -> sulfate + H2O2 [Arabidopsis thaliana, Solanum lycopersicum, Populus trichocarpa, Brachypodium distachyon]
Substrates and products: sulfite ligand docking study [Solanum lycopersicum, Populus trichocarpa, Brachypodium distachyon]; sulfite ligand docking study, arginine residues particularly Arg374 is crucial for SOX-sulfite binding and two other residues Arg51 and Arg103 are also implicated to be important for SOX-sulfite bindings in plants [Arabidopsis thaliana]
Cofactors: molybdopterin (SOX enzyme is characterized with both oxidoreductase molybdopterin binding and Moco oxidoreductase dimerization domains) [Arabidopsis thaliana]
Metals and ions: Molybdenum [Arabidopsis thaliana]
Function: metabolism (the enzyme is involved in the sulfite pathway in plants, overview) [Arabidopsis thaliana, Solanum lycopersicum, Populus trichocarpa, Brachypodium distachyon]; three-dimensional modeling and structure-based phylogeny [Solanum lycopersicum, Populus trichocarpa, Brachypodium distachyon]; three-dimensional modeling and structure-based phylogeny. Analysis of the protein-protein interaction (PPI) network of AtSOX, overview [Arabidopsis thaliana]; physiological function (sulfite oxidase is a crucial molybdenum cofactor-containing enzyme in plants that re-oxidizes the sulfite back to sulfate in sulfite assimilation pathway) [Arabidopsis thaliana, Solanum lycopersicum, Populus trichocarpa, Brachypodium distachyon]
Expression: abiotic stresses significantly regulated the sulfite scavengers including SOX and the presence of stress-related cis-regulatory motifs in upstream regions of studied SOXs is reasonable [Solanum lycopersicum, Populus trichocarpa, Brachypodium distachyon]; abiotic stresses significantly regulates the sulfite scavengers including SOX and the presence of stress-related cis-regulatory motifs in upstream regions of studied SOXs is reasonable [Arabidopsis thaliana]
Source tissue: enzyme expression levels in ecotypes An-1, Cvi, Col-0, C24, Eri, Kas-1, Kond, Kyo-2, Ler and Sha under different conditions, overview [Arabidopsis thaliana]
Subunits: homodimer (2 * 43210, sequence calculation) [Solanum lycopersicum]; homodimer (2 * 43330, sequence calculation) [Arabidopsis thaliana]; homodimer (2 * 43400, sequence calculation) [Populus trichocarpa]; homodimer (2 * 43930, sequence calculation) [Brachypodium distachyon]; three-dimensional modeling and structure-based phylogeny [Arabidopsis thaliana, Solanum lycopersicum, Populus trichocarpa, Brachypodium distachyon]
Molecular weight: 88000 Da (about) [Arabidopsis thaliana, Solanum lycopersicum, Populus trichocarpa, Brachypodium distachyon]
pI: 7.64 (sequence calculation) [Brachypodium distachyon]; 8.18 (sequence calculation) [Populus trichocarpa]; 8.43 (sequence calculation) [Solanum lycopersicum]; 8.8 (sequence calculation) [Arabidopsis thaliana]
Cloning: DNA and amino acid sequence analysis and comparison, phylogenetic tree [Arabidopsis thaliana, Solanum lycopersicum, Populus trichocarpa, Brachypodium distachyon]
Names used: AtSOX [Arabidopsis thaliana]; SOX [Arabidopsis thaliana, Solanum lycopersicum, Populus trichocarpa, Brachypodium distachyon]